Data on one enzyme class from the literature (BRENDA) (part 3 of 21)
Reaction: Release of an N-terminal amino acid, Xaa-/-Yaa- from a peptide, amide or arylamide. Xaa is preferably Ala, but may be most amino acids including Pro (slow action). When a terminal hydrophobic residue is followed by a prolyl residue, the two may be released as an intact Xaa-Pro dipeptide

Natural substrates and products (continued):
- the enzyme serves as receptor for coronaviruses, modulates bioactive peptide responses, e.g. vasopressin release, and influences immune functions and major biological processess, such as cell proliferation, secretion, invasion, and angiogenesis, overview, enzyme inhibition affects these processes, overview; Homo sapiens [Bauvois 2006]
- the inhibition of APN results in decreased growth of cultured keratinocytes; Homo sapiens [Gabrilovac 2004]
- the isozymes have different roles in digestion; Helicoverpa punctigera [Adang 2004]
- the membrane enzyme is involved in keratinocyte growth and differentiation, inhibition of the enzyme contributes to inhibition of DNA synthesis in proliferating cells; Homo sapiens [Thielitz 2004]
- the virus receptor APN is not involved in antibody-dependent enhancement of feline infectious peritonitis virus infection; Felis catus [Takano 2008]
- where initial removal of the NH2-terminal dipeptide from CXCL11 by CD26 allows for further truncation by CD13; Homo sapiens [Mina-Osorio 2008]
- additional information; comment, then products: the aminopeptidase N3 is a putative receptor for Bacillus thuringiensis insecticidal Cry1Ac toxin (not stated); Helicoverpa armigera [Wang 2005a]
- aminoacyl peptide -> ?; Sus scrofa, Homo sapiens, Torpedo marmorata, Lactococcus lactis, Rattus norvegicus, Streptococcus salivarius, Bombyx mori, Oryctolagus cuniculus, Manduca sexta, Plutella xylostella, Lymantria dispar, Escherichia coli [Delange 1971, Luciani 1998, Schalk 1994, Menrad 1993, O'Callaghan B.; Synguelakis 1994, Terashima 1995, Lalu 1986, Exterkate 1992, Tate 1985, Gros 1985, Midwinter R.G.; Pritchard 1994, Erickson 1983, Kozak 1982, Huang 1997, McClellan 1980, Sj¸str¸m 1978, Hua 1998, Feracci 1980, Gray 1977, Maroux 1973, Wachsmuth 1966a, Kim 1976, Wachsmuth 1966b, Olsen 1988, Tokioka-Terao 1984]
- aminoacyl peptide -> ?; further papers [Wojnarowska 1975, Tomita 1994, Watt 1989, Denholf 1997, Lee 1996, Malfroy 1989, Yang 1993, Yoshimoto 1988, McCaman 1982]
- angiotensin III + H2O => angiotensin IV + Arg (the enzyme is involved in regulation of blood pressure in the renin-angiotensin system in the brain causing hypertension, the enzyme is involved in metabolism of angiotensin II and angiotensin III in the brain, overview); Homo sapiens [Iturrioz 2004]
- bradykinin + H2O -> ?; Homo sapiens [Xu 2005]
- enkephalin -> ?; Sus scrofa [Luciani 1998]
- enkephalin -> ? (may be involved in enkephalin neurotransmitter inactivation); Sus scrofa, Rattus norvegicus [Terashima 1995, Gros 1985]
- insecticidal crystal protein -> ? (from Bacillus thuringensis, binds to aminopeptidase N); Manduca sexta, Plutella xylostella [Denholf 1997]
- interleukin-8 + H2O -> ?; Homo sapiens [Xu 2005]
- kallidin + H2O -> ?; Homo sapiens [Bauvois 2006]
- Leu-enkephalin + H2O -> Leu + enkephalin; Homo sapiens [Xu 2005, Bauvois 2006]
- Met-enkephalin + H2O -> Met + enkephalin; Homo sapiens [Bauvois 2006]
- Met-Lys-bradykinin + H2O -> Met + Lys + bradykinin; Homo sapiens [Bauvois 2006]
- monocyte chemotactic protein MCP-1 + H2O -> ?; Homo sapiens [Bauvois 2006]
- Mr 160000 component -> ? (Mr 160000 component of basement membrane, aminopeptidase N plays role in melanoma invasion of basement membrane); Homo sapiens [Menrad 1993]
- N-formyl-Met-Leu-Phe + H2O -> ?; Homo sapiens [Bauvois 2006]
- Neurokinin A + H2O -> ?; Homo sapiens [Bauvois 2006]
- somatostatin + H2O -> ?; Homo sapiens [Bauvois 2006]
- spinorphin + H2O -> ?; Homo sapiens [Bauvois 2006]
- Substance P + H2O -> ?; Homo sapiens [Xu 2005]
- thymopentin + H2O -> ?; Homo sapiens [Xu 2005]
- tuftsin + H2O -> ?; Homo sapiens [Xu 2005]

Substrates and products:
- L-Ser-2-naphthylamide is a poor substrate, L-Glu-2-naphthylamide is no substrate; Bos taurus [Migita 2006]
- broad substrate specificity for N-terminal amino acid residues, no activity with Asp-2-naphthylamide, the enzyme prefers tri- and tetrapeptides to di- and pentapeptides; Tenebrio molitor [Adang 2004]
- broad substrate specificity, the enzyme prefers N-terminal alkaline and aliphatic amino acid substrates showing high activity with peptides possessing N-terminal Lys or Leu residues and, to a lesser extent, Ala residues; Lactococcus lactis, Streptococcus thermophilus, Lactobacillus delbrueckii, Latilactobacillus curvatus [Jankiewicz 2003]
- enzyme inhibition causes strong immunosuppression both in vitro and in vivo; Homo sapiens [Lendeckel 2004]
- enzyme preferentially cleaves neutral and nonpolar amino acids such as alanine, methionine, leucine, and phenylalanine at the P1 position, substrates with basic amino acids such as lysine and arginine at the P1 position are less cleaved. Pyroglutamic acid, and Bz-Arginine, are not cleaved at all; Rattus norvegicus, Rattus norvegicus Wistar [Shibata 2016]
- isozyme APN1 shows preference for leucine amides, but also hydrolyzes Ile, Trp, Phe, Val, and His amides, no activity with Ser, Pro, Ala, Gly, and ARg derivatives; Epiphyas postvittana [Adang 2004]
- no activity with 4-nitroanilides of Pro, Ile, Val, and Phe; Novosphingobium capsulatum [Byun 2001]
- no activity with Glu-beta-naphthylamide; Bos taurus [Migita 2006]
- no activity with L-Asp-L-Phe; Escherichia coli [Addlagatta 2008]
- no activity with L-Val-4-nitroanilide, L-Glu-4-nitroanilide, and L-Asp-4-nitroanilide, no activity with N-alpha-benzoyl-L-Arg-2-naphthylamide; Streptomyces lividans [Butler 2004]
- no activity with L-Val-4-nitroanilide, L-Met-4-nitroanilide, and L-Pro-4-nitroanilide; Escherichia coli [Golich 2006]
- no activity with N-terminal Leu-substrates; Saccharomyces cerevisiae [Caprioglio 2004]
- no hydrolysis of Lys-Pro and Pro-Phe bond; Streptomyces sp., Streptomyces sp. TH-4 [Hatanaka 2007]
- no substrate: YPWTQRF, i.e. fragment H7 of human hemorphin; Sus scrofa [John 2008]
- substrate specificity, overview; Gallus gallus, Caenorhabditis elegans, Heterodera glycines [Jamadar 2003, Masler 2004]
- substrate specificity, overview, chain length influencs the activity rate, dipeptides are readily hydrolyzed, the enzyme prefers substrates with N-terminal L-Ala residues, the specificity for N-terminal residues is descending order is Ala, Phe, Tyr, Leu, Arg, Thr, Trp, Lys, Ser, Asp, His, Val. Pro- and alpha- or gamma-Glu-derivatives are slowly hydrolyzed, when a terminal hydrophobic residue is followed by a prolyl residue, the two may be released as an intact Xaa-Pro dipeptide; Homo sapiens, Rattus norvegicus, Oryctolagus cuniculus [Turner 2004]
- substrate specificity, overview, chain length influencs the activity rate, dipeptides are readily hydrolyzed, the enzyme prefers substrates with N-terminal L-Ala residues, the specificity for N-terminal residues is descending order is Ala, Phe, Tyr, Leu, Arg, Thr, Trp, Lys, Ser, Asp, His, Val. Pro- and alpha- or gamma-Glu-derivatives are slowly hydrolyzed, when a terminal hydrophobic residue is followed by a prolyl residue, the two may be released as an intact Xaa-Pro dipeptide. Glu350 is involved in catalysis, the enzyme in lung is identical with the p146 type II alveolar epithelial cell antigen; Sus scrofa [Turner 2004]
- substrate specificity, overview, no activity with L-Gly-4-nitroanilide and L-Pro-4-nitroanilide, the enzyme binds to Cry1Ac toxin of Bacillus thuringiensis, not with Cry1Aa or Cey1Ab toxins, the interaction is inhibited by GalNAc; Bombyx mori [Shitomi 2006]
- substrate specificity, the enzyme prefers substrates with Ala or Met residues at the N-terminus, overview; Mizuhopecten yessoensis [Umetsu 2003]
- synthesis and activity of chromogenic phenoxazinone substrates, phenoxazinones are the chromophores in a number of synthetic dyestuffs and natural coloured matters and the phenoxazinone chromophore has been found in a number of mould metabolites and other natural products, overview; Pseudomonas aeruginosa, Pseudomonas aeruginosa NCTC 10662 [Zaytsev 2008]
- the enzyme binds the Bacillus thuringiensis Cry1Aa toxin acting as a receptor, binding site structure and localization on the enzyme determined by immunohistochemistry, overview; Bombyx mori [Atsumi 2005]
- the enzyme binds the Cry1Ac toxin from Bacillus thuringiensis; Manduca sexta [Adang 2004]
- the enzyme hydrolyzes several peptides with N-terminal L-amino acids, but not with N-terminal D-amino acids, no activity with L-Asp-L-Asp; Cavia porcellus [Krstanovic 2006]
- the enzyme prefers N-terminal alkaline and aliphatic amino acid substrates showing high activity with peptides possessing N-terminal Ala, Arg, Lys or Leu residues; Pseudomonas fluorescens, Pseudomonas aeruginosa [Jankiewicz 2003]
- the enzyme prefers neutral N-terminal amino acid substrates; Homo sapiens [Bauvois 2006]
- the enzyme prefers substrates with N-terminal L-Ala residues; Cucumis sativus [Yamauchi 2001]
- the enzyme prefers substrates with N-terminal nonpolar amino acids, isoyzme APN1 binds the Cry1Ac toxin from Bacillus thuringiensis via an N-acetylglucosamine moiety; Bombyx mori [Adang 2004]
- the peptidase that hydrolyzes AAF-MCA is the soluble form of aminopeptidase N/CD13, and caution is required when using AAF-MCA as a substrate for tripeptidyl peptidase assays. No activity with Pyr-MCA and Bz-Arg-MCA; Rattus norvegicus, Rattus norvegicus Wistar [Shibata 2016]
- 3-OH-L-Pro-2-NaI-7-amido-4-carbamoylmethylcoumarin + H2O -> 3-OH-L-Pro + 7-amino-4-carbamoylmethylcoumarin; Neisseria meningitidis [Weglarz-Tomczak 2013]
- 4-Br-L-Phe-7-amido-4-carbamoylmethylcoumarin + H2O -> 4-Br-L-Phe + 7-amino-4-carbamoylmethylcoumarin; Neisseria meningitidis [Weglarz-Tomczak 2013]
- 4-Cl-L-Phe-7-amido-4-carbamoylmethylcoumarin + H2O -> 4-Cl-L-Phe + 7-amino-4-carbamoylmethylcoumarin; Neisseria meningitidis [Weglarz-Tomczak 2013]
- 4-hydroxy-2-nonenal-[Cys-Gly] conjugate + H2O -> 4-hydroxy-2-nonenal-[L-Cys] conjugate + glycine; Mus musculus [Tsirulnikov 2012]
- 6-O-Bzl-L-Nle-7-amido-4-carbamoylmethylcoumarin + H2O -> 6-O-Bzl-L-Nle + 7-amino-4-carbamoylmethylcoumarin; Neisseria meningitidis [Weglarz-Tomczak 2013]
- 7-N-(beta-alanyl)amino-1,2,4-trimethyl-3H-phenoxazin-3-one + H2O -> 7-N-amino-1,2,4-trimethyl-3H-phenoxazin-3-one + beta-alanine; Pseudomonas aeruginosa, Pseudomonas aeruginosa NCTC 10662 [Zaytsev 2008]
- 7-N-(beta-alanyl)amino-1,2-dimethyl-3H-phenoxazin-3-one + H2O -> 7-N-amino-1,2-dimethyl-3H-phenoxazin-3-one + beta-alanine; Pseudomonas aeruginosa, Pseudomonas aeruginosa NCTC 10662 [Zaytsev 2008]
- 7-N-(beta-alanyl)amino-1-pentylphenoxazin-3-one + H2O -> alanine + 7-amino-1-pentylphenoxazin-3-one (chromogenic substrate); Pseudomonas aeruginosa [Flipo 2007]
- 7-N-(beta-alanyl)amino-2-pentyl-3H-phenoxazin-3-one + H2O -> beta-alanine + 7-amino-2-pentyl-3H-phenoxazin-3-one (compound displays selective beta-alanyl aminopeptidase sensitivity, producing colored bacterial colonies with Pseudomonas aeruginosa and Serratia marcescens, which is enhanced after 48 h of incubation); Pseudomonas aeruginosa [Bedernjak 2016]
- 8-N-(beta-alanyl)amino-2-butyl-3H-phenoxazin-3-one + H2O -> beta-alanine + 8-amino-2-butyl-3H-phenoxazin-3-one (compound displays selective beta-alanyl aminopeptidase sensitivity, producing colored bacterial colonies with Pseudomonas aeruginosa and Serratia marcescens, which is enhanced after 48 h of incubation); Pseudomonas aeruginosa [Bedernjak 2016]
- 8-N-(beta-alanyl)amino-2-pentyl-3H-phenoxazin-3-one + H2O -> beta-alanine + 8-amino-2-pentyl-3H-phenoxazin-3-one (compound displays selective beta-alanyl aminopeptidase sensitivity, producing colored bacterial colonies with Pseudomonas aeruginosa and Serratia marcescens, which is enhanced after 48 h of incubation); Pseudomonas aeruginosa [Bedernjak 2016]
- 9-(L-leucylamino)-5H-benzo[a]phenoxazin-5-iminium + H2O => 9-amino-5H-benzo[a]phenoxazin-5-iminium + L-leucine (the substrate displays high selectivity for LAP over various other substances (including biothiols and co-existing enzymes) at their physiological concentrations. It is an excellent specific substrate for enzyme LAP); Homo sapiens [Gong 2016]
- Ala-2-naphthylamide + H2O -> Ala + 2-naphthylamine; Homo sapiens, Escherichia coli [Menrad 1993, Lalu 1986, McClellan 1980, Tokioka-Terao 1984, Yoshimoto 1988]
- Ala-4-nitroanilide + H2O -> Ala + 4-nitroaniline; Brucella melitensis, Brucella melitensis 16M, Homo sapiens [Contreras-Rodriguez 2003, Bauvois 2003]
- Ala-beta-naphthylamide + H2O -> Ala + beta-naphthylamine; Rattus norvegicus [Irazusta 2003]
- Ala-beta-naphthylamide + H2O -> Ala + beta-naphthylamine (100% activity, preferred substrate); Bos taurus [Migita 2006]
- Ala-Gly + H2O -> Ala + Gly; Rattus norvegicus [Tate 1985, Kozak 1982]
- Ala-Gly -> Ala + Gly; Rattus norvegicus [Tate 1985]
- Ala-p-nitroanilide + H2O -> Ala + p-nitroaniline; Sus scrofa, Oryctolagus cuniculus, Bombyx mori, Escherichia coli [Luciani 1998, Sj¸str¸m 1978, Feracci 1980, Maroux 1973, Wachsmuth 1966a, Tomita 1994, Yoshimoto 1988, McCaman 1982]
- Ala-Phe-Tyr-Glu + H2O -> Ala + Phe + Tyr + Glu (sequential release of N-terminal amino acids); Mizuhopecten yessoensis [Umetsu 2003]
- amino acid amides + H2O -> amine + amino acid; Sus scrofa [Wachsmuth 1966b]
- aminoacyl peptide + H2O -> alanyl peptides + H2O; Rattus norvegicus [Wojnarowska 1975]
- aminoacyl peptide + H2O -> alanyl peptides + H2O (fast hydrolysis with Ala in N-terminal position); Sus scrofa [Delange 1971]
- aminoacyl peptide + H2O -> alanyl peptides + H2O (free alpha-amino or alpha-imino group required); Sus scrofa [Delange 1971]
- aminoacyl peptide + H2O -> alanyl peptides + H2O (not glutathione); Rattus norvegicus [Tate 1985]
- aminoacyl peptide + H2O -> alanyl peptides + H2O (release of positively charged and uncharged amino acids from N-terminus, unable to cleave peptide bond on N-terminal side of proline residue, oligopeptides hydrolyzed faster than tri- or dipeptides, highest activity with lysyl derivatives); Lactococcus lactis [Exterkate 1992]
- aminoacyl-2-naphthylamide + H2O -> amino acid + 2-naphthylamine; Homo sapiens, Rattus norvegicus, Sus scrofa [Lalu 1986, Gros 1985, Maroux 1973]
- aminoacyl-2-naphthylamide + H2O -> amino acid + 2-naphthylamine (preference for substrates having hydrophobic or basic amino terminal residues with no beta-branching); Homo sapiens [McClellan 1980]
- aminoacyl-4-methylcoumarin 7-amide + H2O -> amino acid + 7-amino-4-methylcoumarin (Ala-, Met-, Tyr-, Leu-, Phe-, Arg-, Lys-, Gly-, Lys-Ala-, Arg-Arg- derivatives, not: Pro-, Pyr-, Gly-Pro-derivatives); Homo sapiens [Huang 1997]
- aminoacyl-p-nitroanilide + H2O -> amino acid + nitroaniline; Rattus norvegicus, Streptococcus salivarius, Homo sapiens, Sus scrofa [Tate 1985, Midwinter R.G.; Pritchard 1994, McClellan 1980, Wachsmuth 1966b]
- aminoacyl-p-nitroanilide + H2O -> amino acid + nitroaniline (decreasing activity in the following order: Leu- , 100%, Ala- , 88%, Met- , 77%, Lys- , 36%, Arg- , 29%, Pro- , 9%); Bombyx mori [Tomita 1994]
- angiotensin III + H2O -> angiotensin IV + L-Arg; Rattus norvegicus, Homo sapiens [Banegas 2006, Yang 2008, Teranishi 2008, Mina-Osorio 2008]
- angiotensin III + H2O => angiotensin IV + Arg (i.e. Arg-Val-Tyr-Ile-His-Pro-Phe; product: i.e. Val-Tyr-Ile-His-Pro-Phe); Homo sapiens [Iturrioz 2004]
- Arg-beta-naphthylamide + H2O -> Arg + beta-naphthylamine (16.9% activity compared to Ala-beta-naphthylamide); Bos taurus [Migita 2006]
- beta-alanyl-7-amino-1-pentyl-3H-phenoxazin-3-one + H2O -> 7-amino-1-pentyl-3H-phenoxazin-3-one + beta-alanine (i.e. 1-pentylresorufamine; product: the product is a very good chromophore, having a low degree of diffusion in nutrient media for growing bacterial cultures and a bright red colour); Pseudomonas aeruginosa, Pseudomonas aeruginosa NCTC 10662 [Zaytsev 2008]
- beta-CN f193-209 + H2O -> ? (bitter peptide of aged Cheddar cheese, analysis of degradation pattern by enzyme); Lactobacillus helveticus, Lactobacillus helveticus WSU19 [Soeryapranata 2007]
- Boc-L-Lys-4-nitroanilide + H2O -> Boc-L-Lys + 4-nitroaniline (21% of the activity with L-Lys-4-nitroanilide); Streptomyces sp. [Hatanaka 2007]
- casein + H2O -> ? (assay at pH 8.0, 37°C); Escherichia coli [Bhosale 2010]
- Cys-Gly + H2O -> Cys + Gly; Rattus norvegicus, Homo sapiens, Sus scrofa, Oryctolagus cuniculus [Kozak 1982, Turner 2004]
- dipeptides + H2O -> amino acids; Streptococcus salivarius, Rattus norvegicus [Midwinter R.G.; Pritchard 1994, Wojnarowska 1975]
- dipeptides + H2O -> amino acids (not: D-Ala-Gly, Val-Gly, Asp-Gly, Gly-D-Ala, Pro-containing peptides); Rattus norvegicus [Tate 1985, Kozak 1982]
- dipeptides + H2O -> amino acids (not: Leu-Pro); Escherichia coli [Yoshimoto 1988]
- DL-Ala-2-naphthylamide + H2O -> ?; Plasmodium falciparum [Krishnamoorthy 2013]
- enkephalin + H2O -> ? (enkephalins comprising L,L- and L,D-peptide bonds); Cavia porcellus [Krstanovic 2006]
- enkephalin + H2O -> ? (hydrolysis of the Tyr1-Gly2 bond); Homo sapiens, Rattus norvegicus, Sus scrofa, Oryctolagus cuniculus [Turner 2004]
- entactin + H2O -> ?; Homo sapiens [Mina-Osorio 2008]
- Glu-Ala-Ala-4-methoxynaphthylamide + H2O -> ?; Homo sapiens [Kunii 2005]
- Gly-2-naphthylamide + H2O -> Gly + 2-naphthylamine; Rattus norvegicus, Escherichia coli [Gros 1985, Yoshimoto 1988]
- Gly-4-nitroanilide + H2O -> Gly + 4-nitroaniline; Homo sapiens, Cucumis sativus [McClellan 1980, Yamauchi 2001]
- Gly-4-nitroanilide + H2O -> Gly + 4-nitroaniline (14% of the activity with L-Ala-4-nitroanilide); Novosphingobium capsulatum [Byun 2001]
- Gly-4-nitroanilide + H2O -> Gly + 4-nitroaniline (hydrolytic activity on 4-nitroanilides in decreasing order: L-Ala, L-Lys, L-Leu, L-Met, L-Gly); Brucella melitensis, Brucella melitensis 16M [Contreras-Rodriguez 2006]
- Gly-4-nitroanilide + H2O -> Gly + 4-nitroaniline (low activity); Bombyx mori, Streptomyces lividans [Adang 2004, Butler 2004]
- Gly-7-amido-4-carbamoylmethylcoumarin + H2O -> Gly + 7-amino-4-carbamoylmethylcoumarin; Neisseria meningitidis [Weglarz-Tomczak 2013]
- Gly-7-amido-4-methylcoumarin + H2O -> 7-amino-4-methylcoumarin + Gly (assay at pH 8.0, 37°C); Escherichia coli [Bhosale 2010]
- Gly-7-amido-4-methylcoumarin + H2O -> Gly + 7-amino-4-methylcoumarin; Trypanosoma congolense [Pillay 2013]
- L-2-amino-3-(2-benzothiazolyl)butyric acid-7-amido-4-carbamoylmethylcoumarin + H2O -> L-2-amino-3-(2-benzothiazolyl)butyric acid + 7-amino-4-carbamoylmethylcoumarin; Neisseria meningitidis [Weglarz-Tomczak 2013]
- L-2-NaI-7-amido-4-carbamoylmethylcoumarin + H2O -> L-2-NaI + 7-amino-4-carbamoylmethylcoumarin; Neisseria meningitidis [Weglarz-Tomczak 2013]
- L-Abu(Bth)-7-amido-4-carbamoylmethylcoumarin + H2O -> L-Abu(Bth) + 7-amino-4-carbamoylmethylcoumarin; Neisseria meningitidis [Weglarz-Tomczak 2013]

Enzyme: EC 3.4.11.2: membrane alanyl aminopeptidase.

References:
[Delange 1971] Delange, R.J.; Smith, E.L. Leucine aminopeptidase and other N-terminal exopeptidases (1971), The Enzymes, 2nd Ed. (Boyer, P. D. , Lardy, H. , Myrbäck, K. , eds. ), 3, 81-118.
[Luciani 1998] Luciani, N.; Marie-Claire, C.; Ruffet, E.; Beaumont, A.; Roques, B.P.; Fournie-Zaluski, M.C. Characterization of Glu350 as a critical residue involved in the N-terminal amine binding site of aminopeptidase N (EC 3.4.11.2): insights into its mechanism of action (1998), Biochemistry, 37, 686-692.
[Schalk 1994] Schalk, C.; d'Orchymont, H.; Jauch, M.F.; Tarnus, C. 3-Amino-2-tetralone derivatives: novel potent and selective inhibitors of aminopeptidase-M (EC 3.4.11.2) (1994), Arch. Biochem. Biophys., 311, 42-46.
[Menrad 1993] Menrad, A.; Speicher, D.; Wacker, J.; Herlyn, M. Biochemical and functional characterization of aminopeptidase N expressed by human melanoma cells (1993), Cancer Res., 53, 1450-1455.
[O'Callaghan B.; Synguelakis 1994] O'Callaghan B.; Synguelakis, M.; Le Gal La Salle, G.; Morel,N. Characterization of aminopeptidase N from Torpedo marmorata kidney (1994), Biol. Cell., 81, 121-130.
[Terashima 1995] Terashima, H.; Bunnett, N.W. Purification and characterization of aminopeptidase M from muscle and mucosa of the pig intestine (1995), J. Gastroenterol., 30, 696-704.
[Lalu 1986] Lalu, K.; Lampelo, S.; Vanha-Perttula, T. Characterization of three aminopeptidases purified from maternal serum (1986), Biochim. Biophys. Acta, 873, 190-197.
[Exterkate 1992] Exterkate, F.A.; De Jong.M.; De Veer G.J.C.M.; Baankreis, R. Location and characterization of aminopeptidase N in Lactococcus lactis subsp. cremoris HP (1992), Appl. Microbiol. Biotechnol., 37, 46-54.
[Tate 1985] Tate, S.S. Microvillus membrane peptidases that catalyze hydrolysis of cysteinylglycine and its derivatives (1985), Methods Enzymol., 113, 471-484.
[Gros 1985] Gros, C.; Giros, B.; Schwartz, J.C. Identification of aminopeptidase M as an enkephalin-inactivating enzyme in rat cerebral membranes (1985), Biochemistry, 24, 2179-2185.
[Midwinter R.G.; Pritchard 1994] Midwinter R.G.; Pritchard, G.G. Aminopeptidase N from Streptococcus salivarius subsp. thermophilus NCDO 573: purification and properties (1994), J. Appl. Bacteriol., 77, 288-295.
[Erickson 1983] Erickson, R.H.; Kim, Y.S. Interaction of purified brush-border membrane aminopeptidase N and dipeptidyl peptidase IV with lectin-sepharose derivatives (1983), Biochim. Biophys. Acta, 743, 37-42.
[Kozak 1982] Kozak, E.M.; Tate, S.S. Glutathione-degrading enzymes of microvillus membranes (1982), J. Biol. Chem., 257, 6322-6327.
[Huang 1997] Huang, K.; Takahara, S.; Kinouchi, T.; Takeyama, M.; Ishida, T.; Ueyama, H.; Nishi, K.; Ohkubo, I. Alanyl aminopeptidase from human seminal plasma: purification, characterization, and immunohistochemical localization in the male genital tract (1997), J. Biochem., 122, 779-787.
[McClellan 1980] McClellan, J.B.; Garner, C.W. Purification and properties of human intestine alanine aminopeptidase (1980), Biochim. Biophys. Acta, 613, 160-167.
[Sj¸str¸m 1978] Sj¸str¸m, H.; Noren, O.; Jeppesen, L.; Staun, M.; Svensson, B.; Christiansen, L. Purification of different amphiphilic forms of a microvillus aminopeptidase from pig small intestine using immunoadsorbent chromatography (1978), Eur. J. Biochem., 88, 503-511.
[Hua 1998] Hua, G.; Tsukamoto, K.; Taguchi, R.; Tomita, M.; Miyajima, S.; Ikezawa, H. Characterization of aminopeptidase N from the brush border membrane of the larvae midgut of silkworm, Bombyx mori as a zinc enzyme [published erratum appears in Biochim Biophys Acta 1998 Sep 8;1387(1-2):486 (1998), Biochim. Biophys. Acta, 1383, 301-310.
[Feracci 1980] Feracci, H.; Maroux, S. Rabbit intestinal aminopeptidase N. Purification and molecular properties (1980), Biochim. Biophys. Acta, 599, 448-463.
[Gray 1977] Gray, G.M.; Santiago, N.A. Intestinal surface amino-oligopeptidases. I. Isolation of two weight isomers and their subunits from rat brush border (1977), J. Biol. Chem., 252, 4922-4928.
[Maroux 1973] Maroux, S.; Louvard, D.; Baratti, J. The aminopeptidase from hog intestinal brush border (1973), Biochim. Biophys. Acta, 321, 282-295.
[Wachsmuth 1966a] Wachsmuth, E.D.; Fritze, I.; Pfleiderer, G. An aminopeptidase occurring in pig kidney. I. An improved method of preparation. Physical and enzymic properties (1966), Biochemistry, 5, 169-174.
[Kim 1976] Kim, Y.S.; Brophy, E.J. Rat intestinal brush border membrane peptidases. I. Solubilization, purification, and physicochemical properties of two different forms of the enzyme (1976), J. Biol. Chem., 251, 3199-3205.
[Wachsmuth 1966b] Wachsmuth, E.D.; Fritze, I.; Pfleiderer, G. An aminopeptidase occurring in pig kidney. II. A study on the mechanism of the hydrolysis (1966), Biochemistry, 5, 175-182.
[Olsen 1988] Olsen, J.; Cowell, G.M.; Konigshofer, E.; Danielsen, E.M.; Moller, J.; Laustsen, L.; Hansen, O.C.; Welinder, K.G.; Engberg, J.; Hunziker, W.; Spiess, M.; Sj¸str¸m, H.; Noren, O. Complete amino acid sequence of human intestinal aminopeptidase N as deduced from cloned cDNA (1988), FEBS Lett., 238, 307-314.
[Tokioka-Terao 1984] Tokioka-Terao, M.; Hiwada, K.; Kokubu, T. Purification and characterization of aminopeptidase N from human plasma (1984), Enzyme, 32, 65-75.
[Wojnarowska 1975] Wojnarowska, F.; Gray, G.M. Intestinal surface peptide hydrolases: identification and characterization of three enzymes from rat brush border (1975), Biochim. Biophys. Acta, 403, 147-160.
[Tomita 1994] Tomita, M.; Obara, H.; Takesue, Y.; Tamura, H.O.; Miyajima, S.; Taguchi, R.; Ikezawa, H. The interaction of human serum albumin in the native and fully reduced states with apolipoprotein E, serum amyloid protein and very low density lipoproteins from human plasma (1994), Int. J. Biochem., 26, 977-986.
[Watt 1989] Watt, V.M.; Yip, C.C. Amino acid sequence deduced from a rat kidney cDNA suggests it encodes the Zn-peptidase aminopeptidase N (1989), J. Biol. Chem., 264, 5480-5487.
[Denholf 1997] Denholf, P.; Hendrickx, K.; Van Damme, J.; Jansens, S.; Peferoen, M.; Degheele, D.; Van Rie, J. Cloning and characterization of Manduca sexta and Plutella xylostella midgut aminopeptidase N enzymes related to Bacillus thuringiensis toxin-binding proteins (1997), Eur. J. Biochem., 248, 748-761.
[Lee 1996] Lee, M.K.; You, T.H.; Young, B.A.; Cotrill, J.A.; Valaitis, A.P.; Dean, D.H. Aminopeptidase N purified from gypsy moth brush border membrane vesicles is a specific receptor for Bacillus thuringiensis CryIAc toxin (1996), Appl. Environ. Microbiol., 62, 2845-2849.
[Malfroy 1989] Malfroy, B.; Kado-Fong, H.; Gros, C.; Giros, B.; Schwartz, J.C.; Hellmiss, R. Molecular cloning and amino acid sequence of rat kidney aminopeptidase M: a member of a super family of zinc-metallohydrolases (1989), Biochem. Biophys. Res. Commun., 161, 236-241.
[Yang 1993] Yang, X.F.; Milhiet, P.E.; Gaudoux, F.; Crine, P.; Boileau, G. Complete sequence of rabbit kidney aminopeptidase N and mRNA localization in rabbit kidney by in situ hybridization (1993), Biochem. Cell Biol., 71, 278-287.
[Yoshimoto 1988] Yoshimoto, T.; Tamesa, Y.; Gushi, K.; Murayama, N.; Tsuru, D. An aminopeptidase N from Escherichia coli HB1010: Purification and demonstration that the enzyme possesses arylamidase and peptidase activities (1988), Agric. Biol. Chem., 52, 217-225.
[McCaman 1982] McCaman, M.T.; Villarejo, M.R. Structured and catalytic properties of peptidase N from Escherichia coli K-12 (1982), Arch. Biochem. Biophys., 213, 384-394.
[Contreras-Rodriguez 2003] Contreras-Rodriguez, A.; Ramirez-Zavala, B.; Contreras, A.; Schurig, G.G.; Sriranganathan, N.; Lopez-Merino, A. Purification and characterization of an immunogenic aminopeptidase of Brucella melitensis (2003), Infect. Immun., 71, 5238-5244.
[Byun 2001] Byun, T; Tang, M.; Sloma, A.; Brown, K.M.; Marumoto, C.; Fujii, M.; Blinkovsky, A.M. Aminopeptidase from Sphingomonas capsulata (2001), J. Biol. Chem., 276, 17902-17907.
[Bauvois 2003] Bauvois, B.; Puiffe, M.L.; Bongui, J.B.; Paillat, S.; Monneret, C.; Dauzonne, D. Synthesis and biological evaluation of novel flavone-8-acetic acid derivatives as reversible inhibitors of aminopeptidase N/CD13 (2003), J. Med. Chem., 46, 3900-3913.
[Irazusta 2003] Irazusta, J.; Larrinaga, G.; Agirregoitia, N.; Varona, A.; Casis, L. Effects of morphine administration and its withdrawal on rat brain aminopeptidase activities (2003), Regul. Pept., 110, 225-230.
[Jankiewicz 2003] Jankiewicz, U.; Bielawski, W. The properties and functions of bacterial aminopeptidases (2003), Acta Microbiol. Pol., 52, 217-231.
[Lendeckel 2004] Lendeckel, U.; Bukowska, A.; Laettig, J.H.; Brandt, W. Alanyl-aminopeptidases in human T cells. Structures and functions (2004), Aminopeptidases in Biology and Disease (Hooper, N. M. ; Lendechel, U. , eds. ), 2, 201-227.
[Iturrioz 2004] Iturrioz, X.; Reaux-Le Goazigo, A.; Llorens-Cortes, C. Aminopeptidase inhibitors as anti-hypertensive drugs (2004), Aminopeptidases in Biology and Disease (Hooper, N. M. ; Lendechel, U. , eds. ), 2, 229-250.
[Atsumi 2005] Atsumi, S.; Mizuno, E.; Hara, H.; Nakanishi, K.; Kitami, M.; Miura, N.; Tabunoki, H.; Watanabe, A.; Sato, R. Location of the Bombyx mori aminopeptidase N type 1 binding site on Bacillus thuringiensis Cry1Aa toxin (2005), Appl. Environ. Microbiol., 71, 3966-3977.
[Thielitz 2004] Thielitz, A.; Bukowska, A.; Wolke, C.; Vetter, R.; Lendeckel, U.; Wrenger, S.; Hashimoto, Y.; Ansorge, S.; Gollnick, H.; Reinhold, D. Identification of extra- and intracellular alanyl aminopeptidases as new targets to modulate keratinocyte growth and differentiation (2004), Biochem. Biophys. Res. Commun., 321, 795-801.
[Yamauchi 2001] Yamauchi, Y.; Ejiri, Y.; Tanaka, K. Purification of an aminopeptidase preferentially releasing N-terminal alanine from cucumber leaves and its identification as a plant aminopeptidase N (2001), Biosci. Biotechnol. Biochem., 65, 2802-2805.
[Migita 2006] Migita, K.; Nishimura, T. Purification and characterization of a Cl--activated aminopeptidase from bovine skeletal muscle (2006), Biosci. Biotechnol. Biochem., 70, 1110-1117.
[Umetsu 2003] Umetsu, H.; Arai, M.; Ota, T.; Kudo, R.; Sugiura, H.; Ishiyama, H.; Sasaki, K. Purification and properties of an aminopeptidase from the mid-gut gland of scallop (Patinopecten yessoensis) (2003), Comp. Biochem. Physiol. B, 136B, 935-942.
[Xu 2005] Xu, W.; Li, Q. Progress in the development of aminopeptidase N (APN/CD13) inhibitors (2005), Curr. Med. Chem., 5, 281-301.
[Wang 2005a] Wang, G.R.; Liang, G.M.; Wu, K.M.; Guo, Y.Y. Gene cloning and sequencing of aminopeptidase N3, a putative receptor for Bacillus thuringiensis insecticidal Cry1Ac toxin in Helicoverpa armigera (Lepidoptera: Noctuidae) (2005), Eur. J. Entomol., 102, 13-19.
[Caprioglio 2004] Caprioglio, D.R. Yeast aminopeptidases Ape2, Aap1' and Yin7 (2004), Handbook of Proteolytic Enzymes (Barrett, J. ; Rawlings, N. D. ; Woessner, J. F. , eds), 1, 316-318.
[Turner 2004] Turner, A.J. Membrane alanyl aminopeptidase (2004), Handbook of Proteolytic Enzymes (Barrett, J. ; Rawlings, N. D. ; Woessner, J. F. , eds. ), 1, 289-294.
[Adang 2004] Adang, M.J. Insect aminopeptidase N (2004), Handbook of Proteolytic Enzymes (Barrett, J. ; Rawlings, N. D. ; Woessner, J. F. , eds. ), 1, 296-299.
[Butler 2004] Butler, M.J. Aminopeptidase N (Streptomyces lividans) (2004), Handbook of Proteolytic Enzymes (Barrett, J. ; Rawlings, N. D. ; Woessner, J. F. , eds. ), 1, 322-323.
[Gabrilovac 2004] Gabrilovac, J.; Cupic, B.; Breljak, D.; Zekusic, M.; Boranic, M. Expression of CD13/aminopeptidase N and CD10/neutral endopeptidase on cultured human keratinocytes (2004), Immunol. Lett., 91, 39-47.
[Shitomi 2006] Shitomi, Y.; Hayakawa, T.; Hossain, D.M.; Higuchi, M.; Miyamoto, K.; Nakanishi, K.; Sato, R.; Hori, H. A novel 96-kDa aminopeptidase localized on epithelial cell membranes of Bombyx mori midgut, which binds to Cry1Ac toxin of Bacillus thuringiensis (2006), J. Biochem., 139, 223-233.
[Jamadar 2003] Jamadar, V.K.; Jamdar, S.N.; Dandekar, S.P.; Harikumar, P. Purification and characterization of aminopeptidase from chicken intestine (2003), J. Food Sci., 68, 438-443.
[Kunii 2005] Kunii, R.; Nemoto, E.; Kanaya, S.; Tsubahara, T.; Shimauchi, H. Expression of CD13/aminopeptidase N on human gingival fibroblasts and up-regulation upon stimulation with interleukin-4 and interleukin-13 (2005), J. Periodontal Res., 40, 138-146.
[Bauvois 2006] Bauvois, B.; Dauzonne, D. Aminopeptidase-N/CD13 (EC 3.4.11.2) inhibitors: chemistry, biological evaluations, and therapeutic prospects (2006), Med. Res. Rev., 26, 88-130.
[Masler 2004] Masler, E.P. Comparison of alanine aminopeptidase activities in Heterodera glycines and Caenorhabditis elegans (2004), Nematology, 6, 223-229.
[Krstanovic 2006] Krstanovic, M.; Brgles, M.; Halassy, B.; Frkanec, R.; Vrdoljak, A.; Branovic, K.; Tomasic, J.; Benedetti, F. Purification and characterization of L,(L/D)-aminopeptidase from guinea pig serum (2006), Prep. Biochem. Biotechnol., 36, 175-195.
[Golich 2006] Golich, F.C.; Han, M.; Crowder, M.W. Over-expression, purification, and characterization of aminopeptidase N from Escherichia coli (2006), Protein Expr. Purif., 47, 634-639.
[Flipo 2007] Flipo, M.; Beghyn, T.; Leroux, V.; Florent, I.; Deprez, B.P.; Deprez-Poulain, R.F. Novel selective inhibitors of the zinc plasmodial aminopeptidase PfA-M1 as potential antimalarial agents (2007), J. Med. Chem., 50, 1322-1334.
[Banegas 2006] Banegas, I.; Prieto, I.; Vives, F.; Alba, F.; de Gasparo, M.; Segarra, A.B.; Hermoso, F.; Duran, R.; Ramirez, M. Brain aminopeptidases and hypertension (2006), J. Renin Angiotensin Aldosterone Syst., 7, 129-134.
[Hatanaka 2007] Hatanaka, T.; Arima, J.; Uraji, M.; Uesugi, Y.; Iwabuchi, M. Characterization, cloning, sequencing, and expression of an aminopeptidase N from Streptomyces sp. TH-4 (2007), Appl. Microbiol. Biotechnol., 74, 347-356.
[Contreras-Rodriguez 2006] Contreras-Rodriguez, A.; Seleem, M.N.; Schurig, G.G.; Sriranganathan, N.; Boyle, S.M.; Lopez-Merino, A. Cloning, expression and characterization of immunogenic aminopeptidase N from Brucella melitensis (2006), FEMS Immunol. Med. Microbiol., 48, 252-256.
[Soeryapranata 2007] Soeryapranata, E.; Powers, J.R.; Unlu, G. Cloning and characterization of debittering peptidases, PepE, PepO, PepO2, PepO3, and PepN, of Lactobacillus helveticus WSU19 (2007), Int. Dairy J., 17, 1096-1106.
[John 2008] John, H.; John, S.; Forssmann, W.G. Kinetic studies on aminopeptidase M-mediated degradation of human hemorphin LVV-H7 and its N-terminally truncated products (2008), J. Pept. Sci., 14, 797-803.
[Zaytsev 2008] Zaytsev, A.V.; Anderson, R.J.; Bedernjak, A.; Groundwater, P.W.; Huang, Y.; Perry, J.D.; Orenga, S.; Roger-Dalbert, C.; James, A. Synthesis and testing of chromogenic phenoxazinone substrates for beta-alanyl aminopeptidase (2008), Org. Biomol. Chem., 6, 682-692.
[Yang 2008] Yang, L.E.; Sandberg, M.B.; Can, A.D.; Pihakaski-Maunsbach, K.; McDonough, A.A. Effects of dietary salt on renal Na+ transporter subcellular distribution, abundance, and phosphorylation status (2008), Am. J. Physiol. Renal Physiol., 295, F1003-F1016.
[Addlagatta 2008] Addlagatta, A.; Gay, L.; Matthews, B.W. Structural basis for the unusual specificity of Escherichia coli aminopeptidase N (2008), Biochemistry, 47, 5303-5311.
[Takano 2008] Takano, T.; Katada, Y.; Moritoh, S.; Ogasawara, M.; Satoh, K.; Satoh, R.; Tanabe, M.; Hohdatsu, T. Analysis of the mechanism of antibody-dependent enhancement of feline infectious peritonitis virus infection: aminopeptidase N is not important and a process of acidification of the endosome is necessary (2008), J. Gen. Virol., 89, 1025-1029.
[Teranishi 2008] Teranishi, J.; Ishiguro, H.; Hoshino, K.; Noguchi, K.; Kubota, Y.; Uemura, H. Evaluation of role of angiotensin III and aminopeptidases in prostate cancer cells (2008), Prostate, 68, 1666-1673.
[Mina-Osorio 2008] Mina-Osorio, P. The moonlighting enzyme CD13: old and new functions to target (2008), Trends Mol. Med., 14, 361-371.
[Bhosale 2010] Bhosale, M.; Pande, S.; Kumar, A.; Kairamkonda, S.; Nandi, D. Characterization of two M17 family members in Escherichia coli, Peptidase A and Peptidase B (2010), Biochem. Biophys. Res. Commun., 395, 76-81.
[Tsirulnikov 2012] Tsirulnikov, K.; Abuladze, N.; Bragin, A.; Faull, K.; Cascio, D.; Damoiseaux, R.; Schibler, M.J.; Pushkin, A. Inhibition of aminoacylase 3 protects rat brain cortex neuronal cells from the toxicity of 4-hydroxy-2-nonenal mercapturate and 4-hydroxy-2-nonenal (2012), Toxicol. Appl. Pharmacol., 263, 303-314.
[Weglarz-Tomczak 2013] Weglarz-Tomczak, E.; Poreba, M.; Byzia, A.; Berlicki, L.; Nocek, B.; Mulligan, R.; Joachimiak, A.; Drag, M.; Mucha, A. An integrated approach to the ligand binding specificity of Neisseria meningitidis M1 alanine aminopeptidase by fluorogenic substrate profiling, inhibitory studies and molecular modeling (2013), Biochimie, 95, 419-428.
[Krishnamoorthy 2013] Krishnamoorthy, M.; Achary, A. Exploration of Sitagliptin as a potential inhibitor for the M1 Alanine aminopeptidase enzyme in Plasmodium falciparum using computational docking (2013), Bioinformation, 9, 293-298.
[Pillay 2013] Pillay, D.; Boulange, A.F.; Coustou, V.; Baltz, T.; Coetzer, T.H. Recombinant expression and biochemical characterisation of two alanyl aminopeptidases of Trypanosoma congolense (2013), Exp. Parasitol., 135, 675-684.
[Shibata 2016] Shibata, M.; Koike, M.; Kusumi, S.; Sato, N.; Uchiyama, Y. A specific tripeptidyl substrate for tripeptidyl peptidase activity is effectively hydrolyzed by alanyl aminopeptidase/aminopeptidase N/CD13 in the rat kidney (2016), Arch. Histol. Cytol., 76, 1-8 .
[Gong 2016] Gong, Q.; Shi, W.; Li, L.; Ma, H. Leucine aminopeptidase may contribute to the intrinsic resistance of cancer cells toward cisplatin as revealed by an ultrasensitive fluorescent probe (2016), Chem. Sci., 7, 788-792 .
[Bedernjak 2016] Bedernjak, A.F.; Zaytsev, A.V.; Babolat, M.; Cellier, M.; James, A.L.; Orenga, S.; Perry, J.D.; Groundwater, P.W.; Anderson, R.J. Synthesis and evaluation of novel 7- and 8-aminophenoxazinones for the detection of beta-alanine aminopeptidase activity and the reliable identification of Pseudomonas aeruginosa in clinical samples (2016), J. Med. Chem., 59, 4476-4487 .